RASL10B: innate immunity interactions
Curated in InnateDB. Organism: Homo sapiens.

RASL10B interacts with APP (physical association). protein array, PMID 21832049
RASL10B interacts with ELAVL1 (physical association; RASL10B rna). anti bait coimmunoprecipitation, epithelial cell, cervical cancer cell line, PMID 19322201